Organism: Homo sapiens

Regulation collected from pathway and interaction resources:
KATNA1 (Katanin p60 ATPase-containing subunit A1) activates [this gene product] [HINT, HPRD, IntAct, Lit-BM-17, SIGNOR; PMID 16203747, 26496610, 26929214, 33961781, 9568719, 10751153]
KATNAL2 (Katanin p60 ATPase-containing subunit A-like 2) activates [this gene product] [SIGNOR; PMID 10751153]
TGFBR1 (TGF-beta receptor type-1) acts on [this gene product] [HPRD, PhosphoPoint; PMID 15761153]
ELK1 (ETS domain-containing protein Elk-1) induces transcription of [this gene product] [ExTRI, NTNU.Curated; PMID 23894477]

Intercellular roles and location: intracellular

Target: KATNB1
Identifier: Q9BVA0
Protein name: Katanin p80 WD40 repeat-containing subunit B1